DENND1C: pathway-derived functional interactions
Reactome functional interaction network. Organism: Homo sapiens.

- DENND1C acts on [catalysis] CHM, CHML, GDI1, GDI2, RAB35.